GINsim logical model, repository ozlembahar/devo-logic: Oct_21_checked


Species
- Hh: levels 0-1; fixed
- Patched: symbol Ptc; levels 0-1. ﻿Hidalgo, A. and Ingham, P. (1990). Cell patterning in the Drosophila segment: spatial regulation of the segment polarity gene patched. Development 110, 291-301   In the embryo, the distribution of Hh is regulated by the receptor Patched (Ptc).  In the absence of Hh binding, Ptc suppresses the function of Smoothened (Smo) (Taipale et al., 2002).  ﻿Although Ptc represses gsb expression in row 4 cells, this regulatory interaction is absent in row 5 cells and both genes are expressed.  ﻿Although Ptc represses gsbexpression in row 4 cells, this regulatory interaction is absent in row 5 cells and b
- Smo: levels 0-1
- Pka: levels 0-1
- Ci: symbol Ci_act; levels 0-1. Cubitus interruptus (Ci) is the downstream transcription factor of Hh signalling (Hosono et al., 2003).  Ci exists in an activatory and an inhbitory forms.  Th node Ci here represents the activatory form. Hh signalling prmotes promotes the development of VM and FB via Ci (Azpiazu et al., 1996 ; Reichmann et al.,1998).
- Ci: symbol Ci_rep; levels 0-1. Cubitus interruptus (Ci) is the downstream transcription factor of Hh signalling (Hosono et al., 2003).  Ci exists in an activatory and an inhbitory forms.  Th node Ci here represents the activatory form. Hh signalling prmotes promotes the development of VM and FB via Ci (Azpiazu et al., 1996 ; Reichmann et al.,1998).
- Wg: levels 0-1; fixed
- Fz: levels 0-1
- Arm: levels 0-1
- Pan: levels 0-1
- Epidermal growth factor receptor: symbol Egfr; levels 0-1; fixed. DER (Drosophila Epidermal growth factor Receptor homolog), has been shown to fulfill multiple roles during  development. In the embryo, it plays a role in the establishment of ventral ectodermal fates and differentiation of the midline glial cells (Raz and Shilo, 1991, 1992), Malpighian tubule development (Baumann and Skaer, 1993), germ-band retraction, and head development (Schejter and Shilo, 1989; Clifford and Schiipbach 1990).  During imaginal disc development, DER was shown to be essential for the proliferation of disc cells (Clifford and  Schfpbach, 1990), vein and bristle formation in t
- Rolled or MAPK, dpERK: symbol Rl; levels 0-1. Rolled (RL) is essential to the proper functioning of the RAS signalling pathway. After phosphorylation by  DSOR1 and translocation in the nucleus, RL phosphorylates PNT, enabling it to activate pathway target genes.   Cells with a loss of function in rolled, as expected, produce the same cell-death phenotype as seen in an EGF loss of function [43]
- Pointed: symbol Pnt; levels 0-1
- pGro: levels 0-1
- Gro: levels 0-1
- wg: levels 0-1. ﻿Li, X,, and Nol], M. (2993). Role of the goosebezry gene in Drosw~hila ernbryos: Maintenance of wiug/es's expression by a wingles.~-gooseb¢r±y autoregulatory loop. EMBO [ 12, 4499-- 4509.
- gsb: levels 0-1. ﻿Although Ptc represses gsbexpression in row 4 cells, this regulatory interaction is absent in row 5 cells and both genes are expressed (Bhat,1999)  ﻿hat NB 7-3 formation, as opposed to formation of NB 6-4, requires the absence of Gsb, which is inhibited by Nkd function.  ﻿Embryos lacking gooseberry func- tion have a transformation of row 5 into row 3 neuroec- toderm and neuroblast identity, whereas misexpression of gooseberry results in the converse row 3 to row 5 transformation (Zhang et al. 1994; Skeath et al. 1995).  ﻿wg is known to depend on prd in the odd-numhered stripes, whereas it dep
- en: levels 0-1
- hh: levels 0-1. Hh plays role in delimination of row 6 NBs.()
- vnd: levels 0-1. ﻿﻿vnd begins to exert its influence on Nb specification as early as the proneural cluster ﻿stage as, in addition to activation of AS-C (Skeath et al. 1994), it also controls activation of two other genes, hkb and svp, in the proneural clusters.   We find that in vnd embryos, intermediate column markers are ectopically expressed in the ventral column. Ind is detected in both ventral and intermediate column neuroectoderm (Fig. 3B; Table 1) and neuroblasts (Fig. 3E; Table 1), although because some ventral neuroblasts do not form in vnd embryos, the intermediate column neu- roblasts often shift to
- ind: levels 0-1
- Dr: levels 0-1. ﻿where the msh domain is patterned due to repression of dpp  Transient: The initial msh expression in the dorsal neuroectoderm was transient and largely disappeared by late stage 9  ﻿Strong repression of ind in dorsal neuro- ectodermal cells near the epidermal source of Dpp relieves Ind-dependent repression ofmsh in adorsal-most stripe ofneuroectodermal cells. Con- sistent with these genetic findings, biochemical studies have identified SEs mediating BMP re- pression in cis-regulatory modules (CRMs) of the msh versus ind genes. Mad/Med/Shn complexes bind with higher affinity to an SE site in t
- svp: levels 0-1. ﻿vnd controls activation of two other genes, hkb and svp, in the proneural clusters doi:10.1101/gad.12.22.3613Genes & Dev. 1998. 12: 3613-3624Cold Spring Harbor Laboratory Press ﻿normal svp expression is lack- ing in the mutant in the ventral proneural cluster c5-2 (A,B), also lacking is a svp- expressing Nb 5-2 (C,D); at stage 10, all the svp-expressing ventral Nbs 4-1, 5-2, and 7-1 are missing (E,F).  ﻿Gsb: the row 5 neuroblast 5-2 (arrowhead) expresses svp-lacZ (c) and divides asymmetrically (inset, c) multiple times. In gsb- embryos, both row 3 (arrow) and row 5 (arrowhead) medial neurobla
- ac: levels 0-1. ﻿﻿﻿﻿Arm and dTcf regulate the transcriptional activation of numerous target genes such as ﻿achaete (ac) (https://doi.org/10.1371/journal.pone.0003893)  Achaete (Ac) is repressed in the neurecto- derm and neuroblasts by Ind. We find that the ac protein is first expressed in a segmentally repeating pattern of clusters of 5-7 ectodermal cells arranged in columns along the ventral neuroectoderm. Even though 5-7 cells initially express ac protein only one, the NB, retains ac protein expression, while the other cells rapidly lose ac protein expression.    Genetic interaction and molecular experiment
- hkb: levels 0-1. vnd controls activation of two other genes, hkb and svp, in the proneural clusters  ﻿Hh | Wg : Row 5 expression of hkb (just anterior to the Hh domain) is virtually unaffected by loss of hh.  This domain of expression is also normal in wg embryos, despite high levels of Wg in row 5.  hkb expression in row 5 is missing in embryos doubly mutant for wg and hh.  Wg and Hh are both able to activate hkb in this region, most likely via different pathways    The hkb gene is expressed in eight NBs from rows 1, 2, 4, 5, and 7, and earlier in the corresponding neuroectodermal cells (McDonald and Doe 1997
- NB7_1: levels 0-1. ﻿Targeted ectopic expression of Vnd promotes ventral-like fates in intermediate and dorsal Nbs and in their progeny
- NB7_4: levels 0-1. Beginning at stage 10, msh expression was re-initiated in many dorsal S3-S5 NBs and their putative neuroectodermal proneural clusters
- NB5_6: levels 0-1
- NB5_3: levels 0-1. ﻿Loss of ind function results in loss of intermediate-column neuroblasts and intermediate-column-derived neurons
- NB5_2: levels 0-1

Logical rules
- Patched: level 1 if not Hh; otherwise 0
   inputs: Hh (inhibits)
   PMID 12192414
- Smo: level 1 if not Ptc; otherwise 0
   inputs: Patched (inhibits)
- Pka: level 1 if not Smo; otherwise 0
   inputs: Smo (inhibits)
- Ci (Ci_act): level 1 if Smo and not en; otherwise 0
   inputs: Smo (activates), en (inhibits)
   PMID 8985186, PMID 9435291
- Ci (Ci_rep): level 1 if Pka and not en; otherwise 0
   inputs: en (inhibits), Pka (activates)
   PMID 8985186, PMID 9435291
- Fz: level 1 if Wg; otherwise 0
   inputs: Wg (activates)
- Arm: level 1 if Fz; otherwise 0
   inputs: Fz (activates)
- Pan: level 1 if Arm; otherwise 0
   inputs: Arm (activates)
- Rolled or MAPK, dpERK: level 1 if Egfr; otherwise 0
   inputs: Epidermal growth factor receptor (activates)
   PMID 16600911
- Pointed: level 1 if Rl; otherwise 0
   inputs: Rolled or MAPK, dpERK (activates)
- pGro: level 1 if Rl or pGro; otherwise 0
   inputs: pGro (activates), Rolled or MAPK, dpERK (activates)
- Gro: level 1 if not pGro; otherwise 0
   inputs: pGro (inhibits)
- wg: level 1 if (Ci_act or gsb) and not Ci_rep; otherwise 0
   inputs: Ci (Ci_act) (activates), Ci (Ci_rep) (inhibits), gsb (activates)
- gsb: level 1 if wg and not Ptc; otherwise 0
   inputs: wg (activates), Patched (inhibits)
- en: level 1 if Pan; otherwise 0
   inputs: Pan (activates)
- hh: level 1 if en and not Ci_rep; otherwise 0
   inputs: Ci (Ci_rep) (inhibits), en (activates)
- vnd: level 1 if Pnt and not ind; otherwise 0
   inputs: Pointed (activates), ind (inhibits)
- ind: level 1 if not vnd and not Gro; otherwise 0
   inputs: Gro (inhibits), vnd (inhibits)
- Dr: level 1 if not vnd and not ind; otherwise 0
   inputs: vnd (inhibits), ind (inhibits)
- svp: level 1 if vnd or gsb; otherwise 0
   inputs: vnd (activates), gsb (activates)
- ac: level 1 if not ind and (vnd or Pan); otherwise 0
   inputs: Pan (activates), vnd (activates), ind (inhibits)
- hkb: level 1 if (wg or hh or vnd) and not en; otherwise 0
   inputs: wg (activates), en (inhibits), hh (activates), vnd (activates)
- NB7_1: level 1 if en and vnd and gsb and ac; otherwise 0
   inputs: ac (activates), en (activates), vnd (activates), gsb (activates)
- NB7_4: level 1 if en and ac; otherwise 0
   inputs: ac (activates), en (activates)
- NB5_6: level 1 if wg and gsb; otherwise 0
   inputs: wg (activates), gsb (activates)
- NB5_3: level 1 if wg and ind and gsb; otherwise 0
   inputs: wg (activates), ind (activates), gsb (activates)
- NB5_2: level 1 if wg and vnd and gsb and svp; otherwise 0
   inputs: wg (activates), svp (activates), vnd (activates), gsb (activates)